PI3K/AKT and TGFB pathways have key roles in c-MYC mediated EMT process during tumor progression
C-MYC as a key effector of WNT, PI3K/AKT, MAPK, and TGF-β signaling pathways in regulation of epithelial-mesenchymal transition during tumor metastasis. Meysam Moghbeli, et al. Cancer Cell Int. 2026;26(NA). PMC13285504, F3

PI3K/AKT and TGF-β pathways have key roles in c-MYC mediated EMT process during tumor progression. (Created with BioRender.com)

Candidate Homo sapiens genes, from OCR of the figure and alias matching: LEP, SMAD3, SMAD2, SMAD4, PIM1, MTOR, SNHG17, EIF4G1
